SEED subsystem: Alkane biosynthesis in bacteria

A novel alkane biosynthesis pathway from cyanobacteria that consists of an acyl-acyl carrier protein reductase and an aldehyde decarbonylase, which together convert intermediates of fatty acid metabolism to alkanes and alkenes. The heterologous expression of the alkane operon in Escherichia coli leads to the production and secretion of C13 to C17 mixtures of alkanes and alkenes.
As suggested by Schirmer and Co. "These genes and enzymes can now be leveraged for the simple and direct conversion of renewable raw materials to fungible hydrocarbon fuels."
The operon is actually larger and includes adjacent genes coding for Sepiapterin reductase (EC 1.1.1.153) and GTP cyclohydrolase I (EC 3.5.4.16) type 1 (see subsystem "Pterin synthesis related cluster") and connect this alkane biosynthesis pathway to Pterin and Folate biosynthesis.

Subsystem: Alkane biosynthesis in bacteria

This subsystem's description is:



For more information, please check out the description and the additional notes tabs, below

Literature ReferencesMicrobial biosynthesis of alkanes. Schirmer A Science (New York, N.Y.) 2010 Jul 3020671186
DiagramFunctional RolesSubsystem SpreadsheetDescriptionAdditional Notes 

Oops! We thought there was a diagram here, but we can't find it. Sorry

Group Alias
Abbrev.Functional RoleReactionsScenario ReactionsGOLiterature
SubsetsColoring
collapsed
expanded


  
AldDecAARACoATra

SS started by RamyA and extended by VeronikaV

This subsystem is based on a paper by Schirmer and coworkers published in Science in July 2010 [Science. 2010 Jul 30;329(5991):559-62. PMID: 20671186]

Literature:
Microbial biosynthesis of alkanes. Schirmer A Science (New York, N.Y.) 2010 Jul 30, PMID 20671186